Compound: 17abeta-Hydroxy-D-homoandrost-4-en-3-one propionate
KEGG compound C15266
Also called: D-Homotestosterone propionate

Properties:
* Formula: C23H34O3
* Exact mass: 358.2508
* Mol weight: 358.5143

Cross-references:
* PubChem: 17396263
* ChEBI: 79768
* NIKKAJI: J2.792.281C
